Organism: Plasmodium falciparum 3D7
Source: Malaria Parasite Metabolic Pathways (MPMP)

Proteins in the map:
- Arl3p: PF3D7_1020900 (ADP-ribosylation factor 1)
- Grh1: PF3D7_1017300 (golgi re-assembly stacking protein 2)
- Naa10 (EC 2.3.1.88): PF3D7_1003300 (N-terminal acetyltransferase A complex catalytic subunit ARD1, putative)
- Naa15 (EC 2.3.1.88): PF3D7_1244100 (N-alpha-acetyltransferase 15, NatA auxiliary subunit, putative)
- Naa30 (EC 2.3.1.88): PF3D7_0805400 (acetyltransferase, putative)
- Naa38: PF3D7_0829300 (U6 snRNA-associated Sm-like protein LSm8, putative)
- Naa40 (EC 2.3.1.48): PF3D7_0416400 (histone acetyltransferase, putative); PF3D7_1323300 (acetyltransferase, GNAT family, putative)
- Naa50 (EC 2.3.1.88): PF3D7_0805400 (acetyltransferase, putative)
- Trm1 (EC 2.1.1.216): PF3D7_1319300 (tRNA (guanine(26)-n(2))-dimethyltransferase, putative)

This is the pathway Protein N-terminal acetylation

Category: Biochemistry > Post-translational - Single amino acid modification
